Dithiothreitol
Oryctolagus cuniculus, Comparative Toxicogenomics Database, MeSH D004229

Interactions in context:
- Dithiothreitol inhibits the reaction [Glutathione Disulfide results in increased activity of AKR1B10 protein] (PMID 23261715)
- Dithiothreitol inhibits the reaction [cupric chloride results in decreased folding of and results in decreased activity of CKM protein] (PMID 18255152)
- Dithiothreitol inhibits the reaction [S-Nitroso-N-Acetylpenicillamine results in increased metabolism of [GAPDH protein binds to GAPDH protein binds to GAPDH protein binds to GAPDH protein]] (PMID 10403526)
- [GAPDH protein co-treated with acetyl phosphate co-treated with NAD co-treated with Dithiothreitol] results in increased reduction of sodium arsenate analog (PMID 19474219)
- [[Nitroprusside results in increased abundance of Nitric Oxide] which co-treated with Dithiothreitol] results in decreased activity of [GAPDH protein binds to GAPDH protein binds to GAPDH protein binds to GAPDH protein] (PMID 10403526)
- [sodium arsenite co-treated with Dithiothreitol] inhibits the reaction [Hydrogen Peroxide results in decreased activity of [GAPDH protein binds to GAPDH protein binds to GAPDH protein binds to GAPDH protein]] (PMID 10403526)
- [sodium arsenite co-treated with Dithiothreitol] inhibits the reaction [Nitroprusside results in decreased activity of [GAPDH protein binds to GAPDH protein binds to GAPDH protein binds to GAPDH protein]] (PMID 10403526)
- [sodium arsenite co-treated with Dithiothreitol] inhibits the reaction [S-Nitroso-N-Acetylpenicillamine results in decreased activity of [GAPDH protein binds to GAPDH protein binds to GAPDH protein binds to GAPDH protein]] (PMID 10403526)
- Dithiothreitol inhibits the reaction [tert-Butylhydroperoxide results in decreased activity of PNPLA8 protein] (PMID 15153555)
- [PYGM protein co-treated with Dithiothreitol] results in increased reduction of sodium arsenate analog (PMID 19474219)
